One subsystem of iIT341, a genome-scale metabolic model of Helicobacter pylori 26695: 17 reactions and 9 genes.

- ATP + CMP <-> ADP + CDP in the cytosol. Cytidylate kinase (CMP) (EC 2.7.4.25, 2.7.4.14), no gene assigned.
- ATP + CDP <-> ADP + CTP in the cytosol. Nucleoside-diphosphate kinase (ATP:CDP) (EC 2.7.4.6), encoded by ndk.
- CTP + H2O + H+ -> Ammonium + UTP in the cytosol. DCTP deaminase (EC 3.5.4.13), encoded by dcd.
- ATP + DAMP <-> ADP + DADP in the cytosol. Deoxyadenylate kinase (EC 2.7.4.11, 2.7.4.13, 2.7.4.3), encoded by adk.
- DCTP + H2O + H+ -> DUTP + Ammonium in the cytosol. DCTP deaminase (EC 3.5.4.13), encoded by dcd.
- ATP + DGMP <-> ADP + DGDP in the cytosol. Deoxyguanylate kinase (dGMP:ATP) (EC 2.7.4.13, 2.7.4.12, 2.7.4.8), encoded by gmk.
- ATP + Deoxyuridine -> ADP + DUMP + H+ in the cytosol. Deoxyuridine kinase (ATP:Deoxyuridine) (EC 2.7.1.145, 2.7.1.21), no gene assigned.
- DUMP + Reduced FMN + 5,10-Methylenetetrahydrofolate -> DTMP + FMN + 5,6,7,8-Tetrahydrofolate in the cytosol. TMDSf (EC 2.1.1.45), encoded by thyX.
- ATP + DTMP <-> ADP + DTDP in the cytosol. DTMP kinase (EC 2.7.4.13, 2.7.4.12, 2.7.4.9), encoded by tmk.
- Deoxyuridine + Phosphate <-> 2-Deoxy-D-ribose 1-phosphate + Uracil in the cytosol. Deoxyuridine phosphorylase (EC 2.4.2.3, 2.4.2.1, 2.4.2.4, 2.4.2.2), encoded by HP1178.
- 2-Deoxy-D-ribose 1-phosphate <-> 2-Deoxy-D-ribose 5-phosphate in the cytosol. Phosphopentomutase 2 (deoxyribose) (EC 5.4.2.7), encoded by HP1179.
- Deoxyinosine + Phosphate <-> 2-Deoxy-D-ribose 1-phosphate + Hypoxanthine in the cytosol. Purine-nucleoside phosphorylase (Deoxyinosine) (EC 2.4.2.1, 2.4.2.4), encoded by HP1178.
- Inosine + Phosphate <-> Hypoxanthine + Alpha-D-Ribose 1-phosphate in the cytosol. Purine-nucleoside phosphorylase (Inosine) (EC 2.4.2.15, 2.4.2.1), encoded by HP1178.
- Alpha-D-Ribose 1-phosphate <-> Alpha-D-Ribose 5-phosphate in the cytosol. Phosphopentomutase (EC 5.4.2.7, 5.4.2.2), encoded by HP1179.
- 5-Phospho-alpha-D-ribose 1-diphosphate + Uracil -> Diphosphate + UMP in the cytosol. Uracil phosphoribosyltransferase (EC 2.4.2.9), no gene assigned.
- GMP + 2 H+ + NADPH -> IMP + NADP+ + Ammonium in the cytosol. GMP reductase (EC 1.7.1.7), encoded by HP0854.
- ATP + Thymidine -> ADP + DTMP + H+ in the cytosol. Thymidine kinase (ATP:thymidine) (EC 2.7.1.145, 2.7.1.21), encoded by tmk.

Subsystem: Nucleotide Interconversion